One subsystem of Pseudomonas aeruginosa PA14 (BioModels MODEL2205090001), a genome-scale metabolic model of Pseudomonas aeruginosa UCBPP-PA14: 11 reactions and 20 genes.
The model assigns no subsystems; reactions are grouped by the KEGG pathway of their KEGG reaction, so a group may be only a fragment of its pathway.

reaction | equation | compartment | EC | gene rule | PMID
L-aminoadipate-semialdehyde dehydrogenase (NADH) | H2O + NAD+ + L 2 Aminoadipate 6 semialdehyde → 2 H+ + NADH + L 2 Aminoadipate | cytosol | 1.2.1.31, 1.2.1.3 | PA14_51050 | -
Acetyl-CoA C-acetyltransferase | 2 Acetyl-CoA ⇌ Acetoacetyl-CoA + CoA | cytosol | 2.3.1.9, 2.3.1.16 | PA14_63250 or PA14_19430 or PA14_38630 or PA14_26010 or PA14_42090 or PA14_17880 or PA14_31530 | -
PPD2CSPp spontaneous cyclization reaction | 6-Amino-2-oxohexanoate ⇌ H2O + Delta1-Piperideine-2-carboxylate | cytosol | - | PA_s0001 | -
L PipecolateNADP 2 oxidoreductase | H+ + NADPH + Delta1-Piperideine-2-carboxylate → NADP+ + L-Pipecolate | cytosol | 1.5.1.21, 1.5.1.1, 1.5.1.25 | PA14_48020 | -
L Pipecolateoxygen 1 6 oxidoreductase | O2 + L-Pipecolate → H+ + Hydrogen peroxide + 2,3,4,5-Tetrahydropyridine-2-carboxylate | cytosol | 1.5.3.7 | PA14_51040 | -
5-aminopentanoate:2-oxoglutarate aminotransferase | 2-Oxoglutarate + 5-Aminopentanoate ⇌ L-Glutamate + 5-Oxopentanoate | cytosol | 2.6.1.48, 2.6.1.19, 2.6.1.22 | PA14_03450 | -
Glutarate-semialdehyde:NAD+ oxidoreductase | H2O + NAD+ + 5-Oxopentanoate → 2 H+ + NADH + Glutarate | cytosol | 1.2.1.20, 1.2.1.16, 1.2.1.79 | PA14_03430 | -
Glutaryl-CoA synthetase | ATP + CoA + Glutarate → ADP + Phosphate + Glutaryl-CoA | cytosol | 6.2.1.6 | - | -
3-hydroxyacyl-CoA dehydratase (3-hydroxybutanoyl-CoA) | (S)-3-Hydroxybutanoyl-CoA ⇌ Crotonoyl-CoA + H2O | cytosol | 4.2.1.55, 4.2.1.150, 4.2.1.17, 1.1.1.35, 5.1.2.3, 5.3.3.8 | PA14_25080 or PA14_68530 or PA14_54640 or PA14_42080 or PA14_41950 or PA14_56250 | -
Lysine decarboxylase | H+ + L-Lysine → 1,5-Diaminopentane + CO2 | cytosol | 4.1.1.18, 4.1.1.19 | PA14_41020 | -
3-hydroxyacyl-CoA dehydrogenase (acetoacetyl-CoA) | (S)-3-Hydroxybutanoyl-CoA + NAD+ → Acetoacetyl-CoA + H+ + NADH | cytosol | 1.1.1.35, 4.2.1.17, 5.1.2.3, 5.3.3.8 | PA14_25080 or PA14_68530 or PA14_42080 | -

Subsystem: Lysine degradation